Organism: Bacillus cytotoxicus (strain DSM 22905 / CIP 110041 / 391-98 / NVH 391-98)

Sub-pathway: heme O from protoheme
Step 1 of 1: Protoheme IX farnesyltransferase 1, gene ctaB1 (Bcer98_1429), UniProt A7GNP0, EC 2.5.1.141
  heme b + (2E,6E)-farnesyl diphosphate + H2O = Fe(II)-heme o + diphosphate [RHEA:28070]
  Location: Cell membrane; Multi-pass membrane protein
  Function: Converts heme B (protoheme IX) to heme O by substitution of the vinyl group on carbon 2 of heme B porphyrin ring with a hydroxyethyl farnesyl side group.
  Evidence for the pathway: by sequence model
Step 1 of 1: Protoheme IX farnesyltransferase 2, gene ctaB2 (Bcer98_2647), UniProt A7GRX3, EC 2.5.1.141
  heme b + (2E,6E)-farnesyl diphosphate + H2O = Fe(II)-heme o + diphosphate [RHEA:28070]
  Location: Cell membrane; Multi-pass membrane protein
  Function: Converts heme B (protoheme IX) to heme O by substitution of the vinyl group on carbon 2 of heme B porphyrin ring with a hydroxyethyl farnesyl side group.
  Evidence for the pathway: by sequence model

Pathway: heme O biosynthesis (porphyrin-containing compound metabolism) in Bacillus cytotoxicus (strain DSM 22905 / CIP 110041 / 391-98 / NVH 391-98).
